# GPD1
Organism: Homo sapiens

Complexes listed under this subunit:
- GPD1 x2 [PDB; PDB:6e8y, PDB:6e90, PDB:6e8z, PDB:1x0v, PDB:6pyp, PDB:1wpq]